protein O-mannose beta-1,3-N-acetylgalactosaminyltransferase
Rhea reaction RHEA:37667

Enzyme classification: EC 2.4.1.313, protein O-mannose beta-1,3-N-acetylgalactosaminyltransferase
Equation: 3-O-(N-acetyl-beta-D-glucosaminyl-(1->4)-alpha-D-mannosyl)-L-threonyl-[protein] + UDP-N-acetyl-alpha-D-galactosamine = 3-O-[beta-D-GalNAc-(1->3)-beta-D-GlcNAc-(1->4)-alpha-D-Man]-L-Thr-[protein] + UDP + H(+)
Participants:
- 3-O-(N-acetyl-beta-D-glucosaminyl-(1->4)-alpha-D-mannosyl)-L-threonyl-[protein]: GENERIC:13618; reactive part N-acetyl-beta-D-glucosaminyl-(1->4)-alpha-D-mannosyl-L-threonine residue (CHEBI:137540)
- UDP-N-acetyl-alpha-D-galactosamine [UDP-N-acetyl-α-D-galactosamine(2−)]: CHEBI:67138; formula C17H25N3O17P2, charge -2; SMILES CC(=O)N[C@H]1[C@@H](OP(=O)([O-])OP(=O)([O-])OC[C@H]2O[C@@H](n3ccc(=O)[nH]c3=O)[C@H](O)[C@@H]2O)O[C@H](CO)[C@H](O)[C@@H]1O
- 3-O-[beta-D-GalNAc-(1->3)-beta-D-GlcNAc-(1->4)-alpha-D-Man]-L-Thr-[protein]: GENERIC:13308; reactive part N-acetyl-beta-D-galactosaminyl-(1->3)-N-acetyl-beta-D-glucosaminyl-(1->4)-alpha-D-mannosyl-L-threonine residue (CHEBI:136709)
- UDP [UDP(3−)]: CHEBI:58223; formula C9H11N2O12P2, charge -3; SMILES O=c1ccn([C@@H]2O[C@H](COP(=O)([O-])OP(=O)([O-])[O-])[C@@H](O)[C@H]2O)c(=O)[nH]1
- H(+) [hydron]: CHEBI:15378; formula H, charge 1; SMILES [H+]
Reaction SMILES (left to right): *N[C@H](C(*)=O)[C@@H](C)O[C@H]1O[C@H](CO)[C@@H](O[C@@H]2O[C@H](CO)[C@@H](O)[C@H](O)[C@H]2NC(C)=O)[C@H](O)[C@@H]1O.CC(=O)N[C@H]1[C@@H](OP(=O)([O-])OP(=O)([O-])OC[C@H]2O[C@@H](N3C=CC(=O)NC3=O)[C@H](O)[C@@H]2O)O[C@H](CO)[C@H](O)[C@@H]1O>>*N[C@H](C(*)=O)[C@@H](C)O[C@H]1O[C@H](CO)[C@@H](O[C@@H]2O[C@H](CO)[C@@H](O)[C@H](O[C@@H]3O[C@H](CO)[C@H](O)[C@H](O)[C@H]3NC(C)=O)[C@H]2NC(C)=O)[C@H](O)[C@@H]1O.O=C1C=CN([C@@H]2O[C@H](COP(=O)([O-])OP(=O)([O-])[O-])[C@@H](O)[C@H]2O)C(=O)N1.[H+]
Status: approved, chemically balanced.
Cross-references: MetaCyc RXN-19398; KEGG R10620; KEGG R12292

Enzymes curated in Swiss-Prot (5 proteins, 5 organisms):
- Homo sapiens (Human): B3GALNT2, UDP-GalNAc:beta-1,3-N-acetylgalactosaminyltransferase 2 (Q8NCR0; experimental; PMID:23929950)
- Danio rerio (Zebrafish) (Brachydanio rerio): b3galnt2, UDP-GalNAc:beta-1,3-N-acetylgalactosaminyltransferase 2 (Q502B3; by similarity)
- Mus musculus (Mouse): B3galnt2, UDP-GalNAc:beta-1,3-N-acetylgalactosaminyltransferase 2 (Q8BG28; by similarity)
- Xenopus laevis (African clawed frog): b3galnt2, UDP-GalNAc:beta-1,3-N-acetylgalactosaminyltransferase 2 (Q6NRQ1; by similarity)
- Xenopus tropicalis (Western clawed frog) (Silurana tropicalis): b3galnt2, UDP-GalNAc:beta-1,3-N-acetylgalactosaminyltransferase 2 (Q5M900; by similarity)

Literature: PMID:14724282, PMID:23929950
